Protein: PPM1
Species: Saccharomyces cerevisiae S288C
Database: Gene Ontology annotations (SGD)
Regulator gene: S000002843, leucine carboxy methyltransferase

Targets (2):
- PPH21 (S000002292), phosphoprotein phosphatase 2A catalytic subunit PPH21: target of protein C-terminal leucine carboxyl O-methyltransferase activity, mutant phenotype, PMID 11060018
- PPH22 (S000002347), phosphoprotein phosphatase 2A catalytic subunit PPH22: target of protein C-terminal leucine carboxyl O-methyltransferase activity, mutant phenotype, PMID 11060018
